PharmGKB summary: uric acid-lowering drugs pathway, pharmacodynamics
PharmGKB summary: uric acid-lowering drugs pathway, pharmacodynamics. Ellen M. McDonagh, et al. Pharmacogenet Genomics. ;24(9):464-476. PMC4122637, F3

A representative diagram of a renal proximal tubule epithelial cell and the drugs that are involved in preventing the reabsorption of uric acid into the body. Uric acid is reabsorbed into the interstitium/blood by transport from the tubular lumen across the apical membrane into the cell and then across the basolateral membrane. It is transported across the apical membrane for excretion in the urine. Depicted are genes that represent the transporters involved in uric acid transport across the apical and basolateral membrane of the cell. Commonly used names for the transporter proteins are indicated in parenthesis under the gene name. Uric acid in the blood links to the interconnecting Uric Acid-Lowering Drugs Pathway (). Genes/proteins that are putatively involved in uric acid transport are also shown in the shaded bottom half of the diagram, representing potential novel drug targets or the potential for repurposing of drugs known to target these proteins. An interactive version of this pathway can be found at http://www.pharmgkb.org/pathway/PA166114721. The majority of uric acid found at physiological pH is in the form of urate anion []; here we used the term ‘uric acid’ to encompass urate.

Possible Homo sapiens genes, matched automatically to the figure's text: SLC22A12, SLC2A9, SLC17A1, SLC17A3, ABCG2, SLC22A6, SLC22A8, SLC22A11, SLC22A13, LGALS9, PDZK1, ABCC4
